Ortholog: TPV TNF binding protein 2L
KEGG ortholog K23428

[Pathways]
- Viral protein interaction with cytokine and cytokine receptor (map04061)

[Functional classification]
- KEGG Orthology (KO) > Brite Hierarchies > Viral protein families > Viral proteins
- Viral proteins > dsDNA viruses > Poxviridae
- Viral network perturbations [br03223.html] > Cytokine-cytokine receptor interaction

[References]
- Brunetti CR et al. A secreted high-affinity inhibitor of human TNF from Tanapox virus. Proc Natl Acad Sci U S A 100:4831-6 (2003) PMID:12676996
